RHEA:16861: adenosylmethionine--8-amino-7-oxononanoate transaminase

Enzyme classification: EC 2.6.1.62, adenosylmethionine--8-amino-7-oxononanoate transaminase
Equation: (8S)-8-amino-7-oxononanoate + S-adenosyl-L-methionine = S-adenosyl-4-methylsulfanyl-2-oxobutanoate + (7R,8S)-7,8-diammoniononanoate
Left side:
- (8S)-8-amino-7-oxononanoate [(8S)-8-amino-7-oxononanoic acid zwitterion]: CHEBI:149468; formula C9H17NO3, charge 0; SMILES C[C@H]([NH3+])C(=O)CCCCCC(=O)[O-]
- S-adenosyl-L-methionine [S-adenosyl-L-methionine zwitterion]: CHEBI:59789; formula C15H23N6O5S, charge 1; SMILES C[S+](CC[C@H]([NH3+])C(=O)[O-])C[C@H]1O[C@@H](n2cnc3c(N)ncnc32)[C@H](O)[C@@H]1O
Right side:
- S-adenosyl-4-methylsulfanyl-2-oxobutanoate [S-adenosyl-4-methylthio-2-oxobutanoate]: CHEBI:16490; formula C15H19N5O6S, charge 0; SMILES C[S+](CCC(=O)C(=O)[O-])C[C@H]1O[C@@H](n2cnc3c(N)ncnc32)[C@H](O)[C@@H]1O
- (7R,8S)-7,8-diammoniononanoate: CHEBI:149469; formula C9H21N2O2, charge 1; SMILES C[C@H]([NH3+])[C@H]([NH3+])CCCCCC(=O)[O-]
Reaction SMILES (left to right): C[C@H]([NH3+])C(=O)CCCCCC(=O)[O-].C[S+](CC[C@H]([NH3+])C(=O)[O-])C[C@H]1O[C@@H](N2C=NC3=C2N=CN=C3N)[C@H](O)[C@@H]1O>>C[S+](CCC(=O)C(=O)[O-])C[C@H]1O[C@@H](N2C=NC3=C2N=CN=C3N)[C@H](O)[C@@H]1O.C[C@H]([NH3+])[C@H]([NH3+])CCCCCC(=O)[O-]
Status: approved, chemically balanced.
Gene Ontology function: GO:0004015 S-adenosyl-L-methionine:8-amino-7-oxononanoate transaminase activity
Cross-references: M-CSA M0249; EcoCyc DAPASYN-RXN; MetaCyc DAPASYN-RXN; KEGG R03231
Comment: Published in: "Characterization of biotin biosynthetic enzymes of Bacillus sphaericus: a dethiobion producing bacterium." Izumi Y., Kano Y., Inagaki K., Kawase N., Tani Y., Yamada H. Agric. Biol. Chem. 45:1983-1989(1981)

Enzymes curated in Swiss-Prot (34 proteins, 34 organisms):
- Arabidopsis thaliana (Mouse-ear cress): BIO3-BIO1, Bifunctional dethiobiotin synthetase/7,8-diamino-pelargonic acid aminotransferase, mitochondrial (B0F481; physiological direction left-to-right; experimental; PMID:22547782)
- Escherichia coli (strain K12): bioA, Adenosylmethionine-8-amino-7-oxononanoate aminotransferase (P12995; experimental; PMID:1092681, PMID:1092682)
- Lysinibacillus sphaericus (Bacillus sphaericus): bioA, Adenosylmethionine-8-amino-7-oxononanoate aminotransferase (P22805; experimental)
- Mycobacterium tuberculosis (strain ATCC 25618 / H37Rv): bioA, Adenosylmethionine-8-amino-7-oxononanoate aminotransferase (P9WQ81; experimental; PMID:16984394, PMID:20565114)
- Anoxybacillus flavithermus (strain DSM 21510 / WK1): bioA, Adenosylmethionine-8-amino-7-oxononanoate aminotransferase (B7GHM5; by sequence model)
- Aquifex aeolicus (strain VF5): bioA, Adenosylmethionine-8-amino-7-oxononanoate aminotransferase (O66557; by sequence model)
- Aspergillus nidulans (strain FGSC A4 / ATCC 38163 / CBS 112.46 / NRRL 194 / M139) (Emericella nidulans): bioDA, Bifunctional dethiobiotin synthetase/adenosylmethionine-8-amino-7-oxononanoate aminotransferase (Q5AYI6; curator inference; PMID:20713166)
- Bacteroides fragilis (strain 638R): bioB, Biotin biosynthesis bifunctional protein BioAB (E1WTS4)
- Bacteroides fragilis (strain ATCC 25285 / DSM 2151 / CCUG 4856 / JCM 11019 / LMG 10263 / NCTC 9343 / Onslow / VPI 2553 / EN-2): bioB, Biotin biosynthesis bifunctional protein BioAB (Q5LEY1)
- Bacteroides fragilis (strain YCH46): bioB, Biotin biosynthesis bifunctional protein BioAB (Q64VX4)
- Bacteroides helcogenes (strain ATCC 35417 / DSM 20613 / JCM 6297 / CCUG 15421 / P 36-108): bioB, Biotin biosynthesis bifunctional protein BioAB (E6SRG2)
- Bacteroides thetaiotaomicron (strain ATCC 29148 / DSM 2079 / JCM 5827 / CCUG 10774 / NCTC 10582 / VPI-5482 / E50): bioB, Biotin biosynthesis bifunctional protein BioAB (Q8A7T2)
- Buchnera aphidicola subsp. Acyrthosiphon pisum (strain APS) (Acyrthosiphon pisum symbiotic bacterium): bioA, Adenosylmethionine-8-amino-7-oxononanoate aminotransferase (P57379; by sequence model)
- Buchnera aphidicola subsp. Baizongia pistaciae (strain Bp): bioA, Adenosylmethionine-8-amino-7-oxononanoate aminotransferase (Q89AK4; by sequence model)
- Buchnera aphidicola subsp. Schizaphis graminum (strain Sg): bioA, Adenosylmethionine-8-amino-7-oxononanoate aminotransferase (Q8K9P0; by sequence model)
- Citrobacter freundii: bioA, Adenosylmethionine-8-amino-7-oxononanoate aminotransferase (P13071)
- Corynebacterium glutamicum (strain ATCC 13032 / DSM 20300 / JCM 1318 / BCRC 11384 / CCUG 27702 / LMG 3730 / NBRC 12168 / NCIMB 10025 / NRRL B-2784 / 534): bioA, Adenosylmethionine-8-amino-7-oxononanoate aminotransferase (P46395; by sequence model)
- Geobacter sulfurreducens (strain ATCC 51573 / DSM 12127 / PCA): bioA, Adenosylmethionine-8-amino-7-oxononanoate aminotransferase (Q74CT9; by sequence model)
- Haemophilus influenzae (strain ATCC 51907 / DSM 11121 / KW20 / Rd): bioA, Adenosylmethionine-8-amino-7-oxononanoate aminotransferase (P44426; by sequence model)
- Helicobacter pylori (strain ATCC 700392 / 26695) (Campylobacter pylori): bioA, Adenosylmethionine-8-amino-7-oxononanoate aminotransferase (O25627; by sequence model)
- Helicobacter pylori (strain J99 / ATCC 700824) (Campylobacter pylori J99): bioA, Adenosylmethionine-8-amino-7-oxononanoate aminotransferase (Q9ZKM5; by sequence model)
- Methanocaldococcus jannaschii (strain ATCC 43067 / DSM 2661 / JAL-1 / JCM 10045 / NBRC 100440) (Methanococcus jannaschii): bioA, Adenosylmethionine-8-amino-7-oxononanoate aminotransferase (Q58696; by sequence model)
- Mycobacterium bovis (strain ATCC BAA-935 / AF2122/97): bioA, Adenosylmethionine-8-amino-7-oxononanoate aminotransferase (P0A4X7; by sequence model)
- Mycobacterium leprae (strain TN): bioA, Adenosylmethionine-8-amino-7-oxononanoate aminotransferase (P45488; by sequence model)
- Mycobacterium tuberculosis (strain CDC 1551 / Oshkosh): bioA, Adenosylmethionine-8-amino-7-oxononanoate aminotransferase (P9WQ80)
- Nitratidesulfovibrio vulgaris (strain ATCC 29579 / DSM 644 / CCUG 34227 / NCIMB 8303 / VKM B-1760 / Hildenborough) (Desulfovibrio vulgaris): bioA, Adenosylmethionine-8-amino-7-oxononanoate aminotransferase (Q728P4; by sequence model)
- Oryza sativa subsp. japonica (Rice): BIO3-BIO1, Bifunctional dethiobiotin synthetase/7,8-diamino-pelargonic acid aminotransferase, mitochondrial (Q6ZKV8)
- Pseudescherichia vulneris (Escherichia vulneris): bioA, Adenosylmethionine-8-amino-7-oxononanoate aminotransferase (P53656; by sequence model)
- Saccharomyces cerevisiae (strain ATCC 204508 / S288c) (Baker's yeast): BIO3, Adenosylmethionine-8-amino-7-oxononanoate aminotransferase (P50277; curator inference; PMID:10333520)
- Salmonella typhimurium (strain LT2 / SGSC1412 / ATCC 700720): bioA, Adenosylmethionine-8-amino-7-oxononanoate aminotransferase (P12677; by sequence model)
- Serratia marcescens: bioA, Adenosylmethionine-8-amino-7-oxononanoate aminotransferase (P36568; by sequence model)
- Staphylococcus aureus (strain NCTC 8325 / PS 47): bioA, Adenosylmethionine-8-amino-7-oxononanoate aminotransferase (Q2FVJ6; by sequence model)
- Streptomyces coelicolor (strain ATCC BAA-471 / A3(2) / M145): bioA, Adenosylmethionine-8-amino-7-oxononanoate aminotransferase (Q9FCC2; by sequence model)
- Synechococcus elongatus (strain ATCC 33912 / PCC 7942 / FACHB-805) (Anacystis nidulans R2): bioA, Adenosylmethionine-8-amino-7-oxononanoate aminotransferase (Q31SA6; by sequence model)

Literature: PMID:10452893, PMID:1092681, PMID:12379100, PMID:14756557
